Pathway: gluconeogenesis
Organism: Bacillus thuringiensis subsp. konkukian (strain 97-27)

Class: Carbohydrate biosynthesis

Member: Phosphoenolpyruvate carboxykinase (ATP), gene pckA (BT9727_4501), UniProt Q6HCB3, EC 4.1.1.49
  oxaloacetate + ATP = phosphoenolpyruvate + ADP + CO2 [RHEA:18617]
  Cofactors: Mn(2+)
  Location: Cytoplasm
  Function: Involved in the gluconeogenesis. Catalyzes the conversion of oxaloacetate (OAA) to phosphoenolpyruvate (PEP) through direct phosphoryl transfer between the nucleoside triphosphate and OAA.
  Evidence for the pathway: by sequence model
Member: Glucose-6-phosphate isomerase, gene pgi (BT9727_4607), UniProt Q6HC08, EC 5.3.1.9
  alpha-D-glucose 6-phosphate = beta-D-fructose 6-phosphate [RHEA:11816]
  Location: Cytoplasm
  Evidence for the pathway: by sequence model
Member: Triosephosphate isomerase, gene tpiA (BT9727_4816), UniProt Q6HBF1, EC 5.3.1.1
  D-glyceraldehyde 3-phosphate = dihydroxyacetone phosphate [RHEA:18585]
  Location: Cytoplasm
  Evidence for the pathway: by sequence model
